A KEGG ortholog group

## Reactions catalysed
  2,4,5-Trichlorophenoxyacetic acid + Oxygen + NADH + H+ <=> 2,4,5-Trichlorophenol + Glyoxylate + NAD+ + H2O (R05418)

## Pathways
  Chlorocyclohexane and chlorobenzene degradation (map00361)
  Metabolic pathways (map01100)
  Microbial metabolism in diverse environments (map01120)

Name of this ortholog: 2,4,5-trichlorophenoxyacetic acid oxygenase 2
KEGG ortholog K15244
Symbol: tftB
EC: 1.14.13.-

## References
  Danganan CE et al. Nucleotide sequence and functional analysis of the genes encoding 2,4,5-trichlorophenoxyacetic acid oxygenase in Pseudomonas cepacia AC1100. Appl Environ Microbiol 60:4100-6 (1994) PMID:7527626
  Kitagawa W et al. Novel 2,4-dichlorophenoxyacetic acid degradation genes from oligotrophic Bradyrhizobium sp. strain HW13 isolated from a pristine environment. J Bacteriol 184:509-18 (2002) doi:10.1128/JB.184.2.509-518.2002
